PROB1
Organism: Homo sapiens
Identifier: E7EW31
Protein name: Proline-rich basic protein 1

Regulation collected from pathway and interaction resources:
- FOXP3 (Forkhead box protein P3) regulates transcription of PROB1 [HTRIdb; PMID 20554955]

Intercellular roles and location: intracellular